Curated chemical-gene interactions, Comparative Toxicogenomics Database (part 5 of 5)
Organism: Ovis aries

- [[Biotin co-treated with Pantothenic Acid co-treated with INS protein co-treated with Dexamethasone co-treated with the compound co-treated with Rosiglitazone] results in increased susceptibility to bisphenol A] which results in decreased expression of SRFBP1 mRNA (PMID 35504463)
- [[Biotin co-treated with Pantothenic Acid co-treated with INS protein co-treated with Dexamethasone co-treated with the compound co-treated with Rosiglitazone] results in increased susceptibility to bisphenol A] which results in decreased expression of STAR mRNA (PMID 35504463)
- [[Biotin co-treated with Pantothenic Acid co-treated with INS protein co-treated with Dexamethasone co-treated with the compound co-treated with Rosiglitazone] results in increased susceptibility to bisphenol A] which results in decreased expression of STOM mRNA (PMID 35504463)
- [[Biotin co-treated with Pantothenic Acid co-treated with INS protein co-treated with Dexamethasone co-treated with the compound co-treated with Rosiglitazone] results in increased susceptibility to bisphenol A] which results in decreased expression of STON2 mRNA (PMID 35504463)
- [[Biotin co-treated with Pantothenic Acid co-treated with INS protein co-treated with Dexamethasone co-treated with the compound co-treated with Rosiglitazone] results in increased susceptibility to bisphenol A] which results in decreased expression of SURF6 mRNA (PMID 35504463)
- [[Biotin co-treated with Pantothenic Acid co-treated with INS protein co-treated with Dexamethasone co-treated with the compound co-treated with Rosiglitazone] results in increased susceptibility to bisphenol A] which results in decreased expression of SUSD1 mRNA (PMID 35504463)
- [[Biotin co-treated with Pantothenic Acid co-treated with INS protein co-treated with Dexamethasone co-treated with the compound co-treated with Rosiglitazone] results in increased susceptibility to bisphenol A] which results in decreased expression of SUSD5 mRNA (PMID 35504463)
- [[Biotin co-treated with Pantothenic Acid co-treated with INS protein co-treated with Dexamethasone co-treated with the compound co-treated with Rosiglitazone] results in increased susceptibility to bisphenol A] which results in decreased expression of SYNJ2 mRNA (PMID 35504463)
- [[Biotin co-treated with Pantothenic Acid co-treated with INS protein co-treated with Dexamethasone co-treated with the compound co-treated with Rosiglitazone] results in increased susceptibility to bisphenol A] which results in decreased expression of SYNPO2 mRNA (PMID 35504463)
- [[Biotin co-treated with Pantothenic Acid co-treated with INS protein co-treated with Dexamethasone co-treated with the compound co-treated with Rosiglitazone] results in increased susceptibility to bisphenol A] which results in decreased expression of SYT1 mRNA (PMID 35504463)
- [[Biotin co-treated with Pantothenic Acid co-treated with INS protein co-treated with Dexamethasone co-treated with the compound co-treated with Rosiglitazone] results in increased susceptibility to bisphenol A] which results in decreased expression of TANC2 mRNA (PMID 35504463)
- [[Biotin co-treated with Pantothenic Acid co-treated with INS protein co-treated with Dexamethasone co-treated with the compound co-treated with Rosiglitazone] results in increased susceptibility to bisphenol A] which results in decreased expression of TAOK1 mRNA (PMID 35504463)
- [[Biotin co-treated with Pantothenic Acid co-treated with INS protein co-treated with Dexamethasone co-treated with the compound co-treated with Rosiglitazone] results in increased susceptibility to bisphenol A] which results in decreased expression of TCN2 mRNA (PMID 35504463)
- [[Biotin co-treated with Pantothenic Acid co-treated with INS protein co-treated with Dexamethasone co-treated with the compound co-treated with Rosiglitazone] results in increased susceptibility to bisphenol A] which results in decreased expression of TEAD1 mRNA (PMID 35504463)
- [[Biotin co-treated with Pantothenic Acid co-treated with INS protein co-treated with Dexamethasone co-treated with the compound co-treated with Rosiglitazone] results in increased susceptibility to bisphenol A] which results in decreased expression of TENM3 mRNA (PMID 35504463)
- [[Biotin co-treated with Pantothenic Acid co-treated with INS protein co-treated with Dexamethasone co-treated with the compound co-treated with Rosiglitazone] results in increased susceptibility to bisphenol A] which results in decreased expression of TET3 mRNA (PMID 35504463)
- [[Biotin co-treated with Pantothenic Acid co-treated with INS protein co-treated with Dexamethasone co-treated with the compound co-treated with Rosiglitazone] results in increased susceptibility to bisphenol A] which results in decreased expression of TGFBI mRNA (PMID 35504463)
- [[Biotin co-treated with Pantothenic Acid co-treated with INS protein co-treated with Dexamethasone co-treated with the compound co-treated with Rosiglitazone] results in increased susceptibility to bisphenol A] which results in decreased expression of THSD7A mRNA (PMID 35504463)
- [[Biotin co-treated with Pantothenic Acid co-treated with INS protein co-treated with Dexamethasone co-treated with the compound co-treated with Rosiglitazone] results in increased susceptibility to bisphenol A] which results in decreased expression of TIAM2 mRNA (PMID 35504463)
- [[Biotin co-treated with Pantothenic Acid co-treated with INS protein co-treated with Dexamethasone co-treated with the compound co-treated with Rosiglitazone] results in increased susceptibility to bisphenol A] which results in decreased expression of TIMP1 mRNA (PMID 35504463)
- [[Biotin co-treated with Pantothenic Acid co-treated with INS protein co-treated with Dexamethasone co-treated with the compound co-treated with Rosiglitazone] results in increased susceptibility to bisphenol A] which results in decreased expression of TINAGL1 mRNA (PMID 35504463)
- [[Biotin co-treated with Pantothenic Acid co-treated with INS protein co-treated with Dexamethasone co-treated with the compound co-treated with Rosiglitazone] results in increased susceptibility to bisphenol A] which results in decreased expression of TJP2 mRNA (PMID 35504463)
- [[Biotin co-treated with Pantothenic Acid co-treated with INS protein co-treated with Dexamethasone co-treated with the compound co-treated with Rosiglitazone] results in increased susceptibility to bisphenol A] which results in decreased expression of TLR1 mRNA (PMID 35504463)
- [[Biotin co-treated with Pantothenic Acid co-treated with INS protein co-treated with Dexamethasone co-treated with the compound co-treated with Rosiglitazone] results in increased susceptibility to bisphenol A] which results in decreased expression of TM6SF1 mRNA (PMID 35504463)
- [[Biotin co-treated with Pantothenic Acid co-treated with INS protein co-treated with Dexamethasone co-treated with the compound co-treated with Rosiglitazone] results in increased susceptibility to bisphenol A] which results in decreased expression of TMCC3 mRNA (PMID 35504463)
- [[Biotin co-treated with Pantothenic Acid co-treated with INS protein co-treated with Dexamethasone co-treated with the compound co-treated with Rosiglitazone] results in increased susceptibility to bisphenol A] which results in decreased expression of TMEM108 mRNA (PMID 35504463)
- [[Biotin co-treated with Pantothenic Acid co-treated with INS protein co-treated with Dexamethasone co-treated with the compound co-treated with Rosiglitazone] results in increased susceptibility to bisphenol A] which results in decreased expression of TMEM119 mRNA (PMID 35504463)
- [[Biotin co-treated with Pantothenic Acid co-treated with INS protein co-treated with Dexamethasone co-treated with the compound co-treated with Rosiglitazone] results in increased susceptibility to bisphenol A] which results in decreased expression of TMEM47 mRNA (PMID 35504463)
- [[Biotin co-treated with Pantothenic Acid co-treated with INS protein co-treated with Dexamethasone co-treated with the compound co-treated with Rosiglitazone] results in increased susceptibility to bisphenol A] which results in decreased expression of TMPRSS11D mRNA (PMID 35504463)
- [[Biotin co-treated with Pantothenic Acid co-treated with INS protein co-treated with Dexamethasone co-treated with the compound co-treated with Rosiglitazone] results in increased susceptibility to bisphenol A] which results in decreased expression of TMTC1 mRNA (PMID 35504463)
- [[Biotin co-treated with Pantothenic Acid co-treated with INS protein co-treated with Dexamethasone co-treated with the compound co-treated with Rosiglitazone] results in increased susceptibility to bisphenol A] which results in decreased expression of TMTC2 mRNA (PMID 35504463)
- [[Biotin co-treated with Pantothenic Acid co-treated with INS protein co-treated with Dexamethasone co-treated with the compound co-treated with Rosiglitazone] results in increased susceptibility to bisphenol A] which results in decreased expression of TNC mRNA (PMID 35504463)
- [[Biotin co-treated with Pantothenic Acid co-treated with INS protein co-treated with Dexamethasone co-treated with the compound co-treated with Rosiglitazone] results in increased susceptibility to bisphenol A] which results in decreased expression of TNFSF15 mRNA (PMID 35504463)
- [[Biotin co-treated with Pantothenic Acid co-treated with INS protein co-treated with Dexamethasone co-treated with the compound co-treated with Rosiglitazone] results in increased susceptibility to bisphenol A] which results in decreased expression of TNIK mRNA (PMID 35504463)
- [[Biotin co-treated with Pantothenic Acid co-treated with INS protein co-treated with Dexamethasone co-treated with the compound co-treated with Rosiglitazone] results in increased susceptibility to bisphenol A] which results in decreased expression of TNRC6B mRNA (PMID 35504463)
- [[Biotin co-treated with Pantothenic Acid co-treated with INS protein co-treated with Dexamethasone co-treated with the compound co-treated with Rosiglitazone] results in increased susceptibility to bisphenol A] which results in decreased expression of TRAF5 mRNA (PMID 35504463)
- [[Biotin co-treated with Pantothenic Acid co-treated with INS protein co-treated with Dexamethasone co-treated with the compound co-treated with Rosiglitazone] results in increased susceptibility to bisphenol A] which results in decreased expression of TRHDE mRNA (PMID 35504463)
- [[Biotin co-treated with Pantothenic Acid co-treated with INS protein co-treated with Dexamethasone co-treated with the compound co-treated with Rosiglitazone] results in increased susceptibility to bisphenol A] which results in decreased expression of TRH mRNA (PMID 35504463)
- [[Biotin co-treated with Pantothenic Acid co-treated with INS protein co-treated with Dexamethasone co-treated with the compound co-treated with Rosiglitazone] results in increased susceptibility to bisphenol A] which results in decreased expression of TRIOBP mRNA (PMID 35504463)
- [[Biotin co-treated with Pantothenic Acid co-treated with INS protein co-treated with Dexamethasone co-treated with the compound co-treated with Rosiglitazone] results in increased susceptibility to bisphenol A] which results in decreased expression of TRPM3 mRNA (PMID 35504463)
- [[Biotin co-treated with Pantothenic Acid co-treated with INS protein co-treated with Dexamethasone co-treated with the compound co-treated with Rosiglitazone] results in increased susceptibility to bisphenol A] which results in decreased expression of TRPS1 mRNA (PMID 35504463)
- [[Biotin co-treated with Pantothenic Acid co-treated with INS protein co-treated with Dexamethasone co-treated with the compound co-treated with Rosiglitazone] results in increased susceptibility to bisphenol A] which results in decreased expression of TRPV4 mRNA (PMID 35504463)
- [[Biotin co-treated with Pantothenic Acid co-treated with INS protein co-treated with Dexamethasone co-treated with the compound co-treated with Rosiglitazone] results in increased susceptibility to bisphenol A] which results in decreased expression of TSHZ2 mRNA (PMID 35504463)
- [[Biotin co-treated with Pantothenic Acid co-treated with INS protein co-treated with Dexamethasone co-treated with the compound co-treated with Rosiglitazone] results in increased susceptibility to bisphenol A] which results in decreased expression of TSPAN15 mRNA (PMID 35504463)
- [[Biotin co-treated with Pantothenic Acid co-treated with INS protein co-treated with Dexamethasone co-treated with the compound co-treated with Rosiglitazone] results in increased susceptibility to bisphenol A] which results in decreased expression of TTBK2 mRNA (PMID 35504463)
- [[Biotin co-treated with Pantothenic Acid co-treated with INS protein co-treated with Dexamethasone co-treated with the compound co-treated with Rosiglitazone] results in increased susceptibility to bisphenol A] which results in decreased expression of TTC39B mRNA (PMID 35504463)
- [[Biotin co-treated with Pantothenic Acid co-treated with INS protein co-treated with Dexamethasone co-treated with the compound co-treated with Rosiglitazone] results in increased susceptibility to bisphenol A] which results in decreased expression of TTLL7 mRNA (PMID 35504463)
- [[Biotin co-treated with Pantothenic Acid co-treated with INS protein co-treated with Dexamethasone co-treated with the compound co-treated with Rosiglitazone] results in increased susceptibility to bisphenol A] which results in decreased expression of TUB mRNA (PMID 35504463)
- [[Biotin co-treated with Pantothenic Acid co-treated with INS protein co-treated with Dexamethasone co-treated with the compound co-treated with Rosiglitazone] results in increased susceptibility to bisphenol A] which results in decreased expression of UBN2 mRNA (PMID 35504463)
- [[Biotin co-treated with Pantothenic Acid co-treated with INS protein co-treated with Dexamethasone co-treated with the compound co-treated with Rosiglitazone] results in increased susceptibility to bisphenol A] which results in decreased expression of UBXN7 mRNA (PMID 35504463)
- [[Biotin co-treated with Pantothenic Acid co-treated with INS protein co-treated with Dexamethasone co-treated with the compound co-treated with Rosiglitazone] results in increased susceptibility to bisphenol A] which results in decreased expression of UCP2 mRNA (PMID 35504463)
- [[Biotin co-treated with Pantothenic Acid co-treated with INS protein co-treated with Dexamethasone co-treated with the compound co-treated with Rosiglitazone] results in increased susceptibility to bisphenol A] which results in decreased expression of UHMK1 mRNA (PMID 35504463)
- [[Biotin co-treated with Pantothenic Acid co-treated with INS protein co-treated with Dexamethasone co-treated with the compound co-treated with Rosiglitazone] results in increased susceptibility to bisphenol A] which results in decreased expression of USF3 mRNA (PMID 35504463)
- [[Biotin co-treated with Pantothenic Acid co-treated with INS protein co-treated with Dexamethasone co-treated with the compound co-treated with Rosiglitazone] results in increased susceptibility to bisphenol A] which results in decreased expression of USP37 mRNA (PMID 35504463)
- [[Biotin co-treated with Pantothenic Acid co-treated with INS protein co-treated with Dexamethasone co-treated with the compound co-treated with Rosiglitazone] results in increased susceptibility to bisphenol A] which results in decreased expression of USP45 mRNA (PMID 35504463)
- [[Biotin co-treated with Pantothenic Acid co-treated with INS protein co-treated with Dexamethasone co-treated with the compound co-treated with Rosiglitazone] results in increased susceptibility to bisphenol A] which results in decreased expression of UTRN mRNA (PMID 35504463)
- [[Biotin co-treated with Pantothenic Acid co-treated with INS protein co-treated with Dexamethasone co-treated with the compound co-treated with Rosiglitazone] results in increased susceptibility to bisphenol A] which results in decreased expression of VAV3 mRNA (PMID 35504463)
- [[Biotin co-treated with Pantothenic Acid co-treated with INS protein co-treated with Dexamethasone co-treated with the compound co-treated with Rosiglitazone] results in increased susceptibility to bisphenol A] which results in decreased expression of VEPH1 mRNA (PMID 35504463)
- [[Biotin co-treated with Pantothenic Acid co-treated with INS protein co-treated with Dexamethasone co-treated with the compound co-treated with Rosiglitazone] results in increased susceptibility to bisphenol A] which results in decreased expression of VGLL4 mRNA (PMID 35504463)
- [[Biotin co-treated with Pantothenic Acid co-treated with INS protein co-treated with Dexamethasone co-treated with the compound co-treated with Rosiglitazone] results in increased susceptibility to bisphenol A] which results in decreased expression of VLDLR mRNA (PMID 35504463)
- [[Biotin co-treated with Pantothenic Acid co-treated with INS protein co-treated with Dexamethasone co-treated with the compound co-treated with Rosiglitazone] results in increased susceptibility to bisphenol A] which results in decreased expression of WDFY3 mRNA (PMID 35504463)
- [[Biotin co-treated with Pantothenic Acid co-treated with INS protein co-treated with Dexamethasone co-treated with the compound co-treated with Rosiglitazone] results in increased susceptibility to bisphenol A] which results in decreased expression of WDR90 mRNA (PMID 35504463)
- [[Biotin co-treated with Pantothenic Acid co-treated with INS protein co-treated with Dexamethasone co-treated with the compound co-treated with Rosiglitazone] results in increased susceptibility to bisphenol A] which results in decreased expression of WFS1 mRNA (PMID 35504463)
- [[Biotin co-treated with Pantothenic Acid co-treated with INS protein co-treated with Dexamethasone co-treated with the compound co-treated with Rosiglitazone] results in increased susceptibility to bisphenol A] which results in decreased expression of WIPF2 mRNA (PMID 35504463)
- [[Biotin co-treated with Pantothenic Acid co-treated with INS protein co-treated with Dexamethasone co-treated with the compound co-treated with Rosiglitazone] results in increased susceptibility to bisphenol A] which results in decreased expression of WSCD2 mRNA (PMID 35504463)
- [[Biotin co-treated with Pantothenic Acid co-treated with INS protein co-treated with Dexamethasone co-treated with the compound co-treated with Rosiglitazone] results in increased susceptibility to bisphenol A] which results in decreased expression of WWC1 mRNA (PMID 35504463)
- [[Biotin co-treated with Pantothenic Acid co-treated with INS protein co-treated with Dexamethasone co-treated with the compound co-treated with Rosiglitazone] results in increased susceptibility to bisphenol A] which results in decreased expression of WWC2 mRNA (PMID 35504463)
- [[Biotin co-treated with Pantothenic Acid co-treated with INS protein co-treated with Dexamethasone co-treated with the compound co-treated with Rosiglitazone] results in increased susceptibility to bisphenol A] which results in decreased expression of XRN1 mRNA (PMID 35504463)
- [[Biotin co-treated with Pantothenic Acid co-treated with INS protein co-treated with Dexamethasone co-treated with the compound co-treated with Rosiglitazone] results in increased susceptibility to bisphenol A] which results in decreased expression of YPEL2 mRNA (PMID 35504463)
- [[Biotin co-treated with Pantothenic Acid co-treated with INS protein co-treated with Dexamethasone co-treated with the compound co-treated with Rosiglitazone] results in increased susceptibility to bisphenol A] which results in decreased expression of ZBED6 mRNA (PMID 35504463)
- [[Biotin co-treated with Pantothenic Acid co-treated with INS protein co-treated with Dexamethasone co-treated with the compound co-treated with Rosiglitazone] results in increased susceptibility to bisphenol A] which results in decreased expression of ZBTB18 mRNA (PMID 35504463)
- [[Biotin co-treated with Pantothenic Acid co-treated with INS protein co-treated with Dexamethasone co-treated with the compound co-treated with Rosiglitazone] results in increased susceptibility to bisphenol A] which results in decreased expression of ZBTB37 mRNA (PMID 35504463)
- [[Biotin co-treated with Pantothenic Acid co-treated with INS protein co-treated with Dexamethasone co-treated with the compound co-treated with Rosiglitazone] results in increased susceptibility to bisphenol A] which results in decreased expression of ZBTB41 mRNA (PMID 35504463)
- [[Biotin co-treated with Pantothenic Acid co-treated with INS protein co-treated with Dexamethasone co-treated with the compound co-treated with Rosiglitazone] results in increased susceptibility to bisphenol A] which results in decreased expression of ZBTB43 mRNA (PMID 35504463)
- [[Biotin co-treated with Pantothenic Acid co-treated with INS protein co-treated with Dexamethasone co-treated with the compound co-treated with Rosiglitazone] results in increased susceptibility to bisphenol A] which results in decreased expression of ZDHHC23 mRNA (PMID 35504463)
- [[Biotin co-treated with Pantothenic Acid co-treated with INS protein co-treated with Dexamethasone co-treated with the compound co-treated with Rosiglitazone] results in increased susceptibility to bisphenol A] which results in decreased expression of ZKSCAN1 mRNA (PMID 35504463)
- [[Biotin co-treated with Pantothenic Acid co-treated with INS protein co-treated with Dexamethasone co-treated with the compound co-treated with Rosiglitazone] results in increased susceptibility to bisphenol A] which results in decreased expression of ZKSCAN8 mRNA (PMID 35504463)
- [[Biotin co-treated with Pantothenic Acid co-treated with INS protein co-treated with Dexamethasone co-treated with the compound co-treated with Rosiglitazone] results in increased susceptibility to bisphenol A] which results in decreased expression of ZMYND10 mRNA (PMID 35504463)
- [[Biotin co-treated with Pantothenic Acid co-treated with INS protein co-treated with Dexamethasone co-treated with the compound co-treated with Rosiglitazone] results in increased susceptibility to bisphenol A] which results in decreased expression of ZNF175 mRNA (PMID 35504463)
- [[Biotin co-treated with Pantothenic Acid co-treated with INS protein co-treated with Dexamethasone co-treated with the compound co-treated with Rosiglitazone] results in increased susceptibility to bisphenol A] which results in decreased expression of ZNF395 mRNA (PMID 35504463)
- [[Biotin co-treated with Pantothenic Acid co-treated with INS protein co-treated with Dexamethasone co-treated with the compound co-treated with Rosiglitazone] results in increased susceptibility to bisphenol A] which results in decreased expression of ZSCAN20 mRNA (PMID 35504463)
- [[Biotin co-treated with Pantothenic Acid co-treated with INS protein co-treated with Dexamethasone co-treated with the compound co-treated with Rosiglitazone] results in increased susceptibility to bisphenol A] which results in increased expression of KCNMA1 mRNA (PMID 35504463)
- [[Biotin co-treated with Pantothenic Acid co-treated with INS protein co-treated with Dexamethasone co-treated with the compound co-treated with Rosiglitazone] results in increased susceptibility to bisphenol A] which results in increased expression of KLB mRNA (PMID 35504463)
- [[Biotin co-treated with Pantothenic Acid co-treated with INS protein co-treated with Dexamethasone co-treated with the compound co-treated with Rosiglitazone] results in increased susceptibility to bisphenol A] which results in increased expression of LPIN1 mRNA (PMID 35504463)
- [[Biotin co-treated with Pantothenic Acid co-treated with INS protein co-treated with Dexamethasone co-treated with the compound co-treated with Rosiglitazone] results in increased susceptibility to bisphenol A] which results in increased expression of MST1R mRNA (PMID 35504463)
- [[Biotin co-treated with Pantothenic Acid co-treated with INS protein co-treated with Dexamethasone co-treated with the compound co-treated with Rosiglitazone] results in increased susceptibility to bisphenol A] which results in increased expression of MTHFR mRNA (PMID 35504463)
- [[Biotin co-treated with Pantothenic Acid co-treated with INS protein co-treated with Dexamethasone co-treated with the compound co-treated with Rosiglitazone] results in increased susceptibility to bisphenol A] which results in increased expression of PDE3B mRNA (PMID 35504463)
- [[Biotin co-treated with Pantothenic Acid co-treated with INS protein co-treated with Dexamethasone co-treated with the compound co-treated with Rosiglitazone] results in increased susceptibility to bisphenol A] which results in increased expression of PDZD2 mRNA (PMID 35504463)
- [[Biotin co-treated with Pantothenic Acid co-treated with INS protein co-treated with Dexamethasone co-treated with the compound co-treated with Rosiglitazone] results in increased susceptibility to bisphenol A] which results in increased expression of PPP1R1B mRNA (PMID 35504463)
- [[Biotin co-treated with Pantothenic Acid co-treated with INS protein co-treated with Dexamethasone co-treated with the compound co-treated with Rosiglitazone] results in increased susceptibility to bisphenol A] which results in increased expression of PRG4 mRNA (PMID 35504463)
- [[Biotin co-treated with Pantothenic Acid co-treated with INS protein co-treated with Dexamethasone co-treated with the compound co-treated with Rosiglitazone] results in increased susceptibility to bisphenol A] which results in increased expression of PTGFR mRNA (PMID 35504463)
- [[Biotin co-treated with Pantothenic Acid co-treated with INS protein co-treated with Dexamethasone co-treated with the compound co-treated with Rosiglitazone] results in increased susceptibility to bisphenol A] which results in increased expression of RTL5 mRNA (PMID 35504463)
- [[Biotin co-treated with Pantothenic Acid co-treated with INS protein co-treated with Dexamethasone co-treated with the compound co-treated with Rosiglitazone] results in increased susceptibility to bisphenol A] which results in increased expression of RXFP2 mRNA (PMID 35504463)
- [[Biotin co-treated with Pantothenic Acid co-treated with INS protein co-treated with Dexamethasone co-treated with the compound co-treated with Rosiglitazone] results in increased susceptibility to bisphenol A] which results in increased expression of SCD mRNA (PMID 35504463)
- [[Biotin co-treated with Pantothenic Acid co-treated with INS protein co-treated with Dexamethasone co-treated with the compound co-treated with Rosiglitazone] results in increased susceptibility to bisphenol A] which results in increased expression of SELENBP1 mRNA (PMID 35504463)
- [[Biotin co-treated with Pantothenic Acid co-treated with INS protein co-treated with Dexamethasone co-treated with the compound co-treated with Rosiglitazone] results in increased susceptibility to bisphenol A] which results in increased expression of SFRP4 mRNA (PMID 35504463)
- [[Biotin co-treated with Pantothenic Acid co-treated with INS protein co-treated with Dexamethasone co-treated with the compound co-treated with Rosiglitazone] results in increased susceptibility to bisphenol A] which results in increased expression of SLC2A4 mRNA (PMID 35504463)
- [[Biotin co-treated with Pantothenic Acid co-treated with INS protein co-treated with Dexamethasone co-treated with the compound co-treated with Rosiglitazone] results in increased susceptibility to bisphenol A] which results in increased expression of SLC4A4 mRNA (PMID 35504463)
- [[Biotin co-treated with Pantothenic Acid co-treated with INS protein co-treated with Dexamethasone co-treated with the compound co-treated with Rosiglitazone] results in increased susceptibility to bisphenol A] which results in increased expression of THRSP mRNA (PMID 35504463)
- [[Biotin co-treated with Pantothenic Acid co-treated with INS protein co-treated with Dexamethasone co-treated with the compound co-treated with Rosiglitazone] results in increased susceptibility to bisphenol A] which results in increased expression of TPPP3 mRNA (PMID 35504463)
- [[Biotin co-treated with Pantothenic Acid co-treated with INS protein co-treated with Dexamethasone co-treated with the compound co-treated with Rosiglitazone] results in increased susceptibility to bisphenol A] which results in increased expression of TTC36 mRNA (PMID 35504463)
- [[Biotin co-treated with Pantothenic Acid co-treated with INS protein co-treated with Dexamethasone co-treated with the compound co-treated with Rosiglitazone] results in increased susceptibility to bisphenol A] which results in increased expression of TXLNB mRNA (PMID 35504463)

Effects on cell and tissue processes:
- [Biotin co-treated with Pantothenic Acid co-treated with INS protein co-treated with Dexamethasone co-treated with the compound co-treated with Rosiglitazone] results in increased positive regulation of fat cell differentiation, in Fetus, Intra-Abdominal Fat, Adipocytes (PMID 35504463)
- [Biotin co-treated with Pantothenic Acid co-treated with INS protein co-treated with Dexamethasone co-treated with the compound co-treated with Rosiglitazone] results in increased positive regulation of lipid storage, in Fetus, Intra-Abdominal Fat, Adipocytes (PMID 35504463)
- bisphenol A promotes the reaction [[Biotin co-treated with Pantothenic Acid co-treated with INS protein co-treated with Dexamethasone co-treated with the compound co-treated with Rosiglitazone] results in increased positive regulation of lipid storage], in Fetus, Intra-Abdominal Fat, Adipocytes (PMID 35504463)

Compound: 1-Methyl-3-isobutylxanthine (MeSH D015056)
